Transcription factor: Mkx (mohawk homeobox)
Species: Mus musculus
Database: TRRUST v2
Content: regulatory links found by sentence-based text mining and checked by hand

Activated targets (1):
- Scx (scleraxis scleraxis bHLH transcription factor): PMID 25332192

Repressed targets (1):
- Myod1 (myogenic differentiation 1): PMID 24814716

Targets, direction not stated (1):
- Tgfb2 (transforming growth factor, beta 2): PMID 25332192
